CARM1, coactivator-associated arginine methyltransferase 1 (Homo sapiens)

Lipid-related gene in the LIPID MAPS Proteome Database (LMP003224). Gene ID 10498. UniProt Q86X55.

Synonyms: PRMT4
Map Location: 19p13.2
EC Number: 2.1.1.-
Summary: This gene belongs to the protein arginine methyltransferase (PRMT) family. The encoded enzyme catalyzes the methylation of guanidino nitrogens of arginyl residues of proteins. The enzyme acts specifically on histones and other chromatin-associated proteins and is involved in regulation of gene expression. The enzyme may act in association with other proteins or within multi-protein complexes and may play a role in cell type-specific functions and cell lineage specification. A related pseudogene is located on chromosome 9. [provided by RefSeq, Aug 2013]
Catalytic Activity: S-adenosyl-L-methionine + arginine-[histone] = S-adenosyl-L-homocysteine + N(omega)-methyl-arginine-[histone].
Enzyme Regulation: Methylation of H3R17 (H3R17me) by CARM1 is stimulated by preacetylation of H3 'Lys-18' (H3K18ac) H3 'Lys-23' (H3K23ac) by EP300 and blocked by citrullination of H3 'Arg-17' (H3R17ci) by PADI4.
Function: Methylates (mono- and asymmetric dimethylation) the guanidino nitrogens of arginyl residues in several proteins involved in DNA packaging, transcription regulation, pre-mRNA splicing, and mRNA stability. Recruited to promoters upon gene activation together with histone acetyltransferases from EP300/P300 and p160 families, methylates histone H3 at 'Arg-17' (H3R17me), forming mainly asymmetric dimethylarginine (H3R17me2a), leading to activate transcription via chromatin remodeling. During nuclear hormone receptor activation and TCF7L2/TCF4 activation, acts synergically with EP300/P300 and either one of the p160 histone acetyltransferases NCOA1/SRC1, NCOA2/GRIP1 and NCOA3/ACTR or CTNNB1/beta-catenin to activate transcription. During myogenic transcriptional activation, acts together with NCOA3/ACTR as a coactivator for MEF2C. During monocyte inflammatory stimulation, acts together with EP300/P300 as a coactivator for NF-kappa-B. Acts as coactivator for PPARG, promotes adipocyte differentiation and the accumulation of brown fat tissue. Plays a role in the regulation of pre-mRNA alternative splicing by methylation of splicing factors. Also seems to be involved in p53/TP53 transcriptional activation. Methylates EP300/P300, both at 'Arg- 2142', which may loosen its interaction with NCOA2/GRIP1, and at 'Arg-580' and 'Arg-604' in the KIX domain, which impairs its interaction with CREB and inhibits CREB-dependent transcriptional activation. Also methylates arginine residues in RNA-binding proteins PABPC1, ELAVL1 and ELAV4, which may affect their mRNA- stabilizing properties and the half-life of their target mRNAs.
Ptm: Auto-methylated on Arg-550. Methylation enhances transcription coactivator activity. Methylation is required for its role in the regulation of pre-mRNA alternative splicing (By similarity).
Ptm: Phosphorylation at Ser-216 interferes with S-adenosyl-L- methionine binding and strongly reduces methyltransferase activity (By similarity). Phosphorylation at Ser-216 is strongly increased during mitosis, and decreases rapidly to a very low, basal level after entry into the G1 phase of the cell cycle. Phosphorylation at Ser-216 may promote location in the cytosol. {ECO
Similarity: Belongs to the class I-like SAM-binding methyltransferase superfamily. Protein arginine N- methyltransferase family.
Similarity: Contains 1 SAM-dependent MTase PRMT-type domain.
Subcellular Location: Nucleus. Cytoplasm. Note=Mainly nuclear during the G1, S and G2 phases of the cell cycle. Cytoplasmic during mitosis, after breakup of the nuclear membrane.
Subunit: Homodimer (Probable). Interacts with the C-terminus of NCOA2/GRIP1, NCO3/ACTR and NCOA1/SRC1. Part of a complex consisting of CARM1, EP300/P300 and NCOA2/GRIP1. Interacts with FLII, TP53, myogenic factor MEF2, EP300/P300, TRIM24, CREBBP and CTNNB1. Identified in a complex containing CARM1, TRIM24 and NCOA2/GRIP1. Interacts with NCOA3/SRC3. Interacts with SNRPC (By similarity). Interacts with NR1H4. Interacts with RELA. Interacts with HTLV-1 Tax-1. {ECO
Tissue Specificity: Overexpressed in prostate adenocarcinomas and high-grade prostatic intraepithelial neoplasia.
Reactome pathways: Activation of gene expression by SREBF (SREBP); RMTs methylate histone arginines; Transcriptional activation of mitochondrial biogenesis; YAP1- and WWTR1 (TAZ)-stimulated gene expression
GO function: beta-catenin binding (TAS); histone-arginine N-methyltransferase activity (IBA); histone methyltransferase activity (IDA); histone methyltransferase activity (H3-R17 specific) (ISS); ligand-dependent nuclear receptor transcription coactivator activity (ISS); lysine-acetylated histone binding (ISS); protein-arginine N-methyltransferase activity (ISS); protein-arginine omega-N asymmetric methyltransferase activity (ISS); protein methyltransferase activity (ISS); transcription coactivator activity (ISS); transcription regulatory region DNA binding (ISS)
GO process: cellular lipid metabolic process (TAS); endochondral bone morphogenesis (IEA); histone H3-R17 methylation (ISS); histone H3-R2 methylation (IMP); histone methylation (IDA); intracellular estrogen receptor signaling pathway (IEA); negative regulation of protein binding (IEA); pathogenesis (IEA); peptidyl-arginine methylation, to asymmetrical-dimethyl arginine (IBA); positive regulation of cell proliferation (IEA); positive regulation of fat cell differentiation (ISS); regulation of growth plate cartilage chondrocyte proliferation (IEA); regulation of intracellular estrogen receptor signaling pathway (ISS); regulation of transcription, DNA-templated (ISS); response to cAMP (IEA); small molecule metabolic process (TAS); transcription, DNA-templated (IEA); viral process (IEA)
GO component: cytoplasm (IDA); cytosol (ISS); nucleoplasm (TAS); nucleus (IDA)
Domains: Histone-arginine methyltransferase CARM1, N-terminal; Protein arginine N-methyltransferase; S-adenosyl-L-methionine-dependent methyltransferase